Caption: Schematic illustration of the involvement of the TGF-β/Smad signaling pathway in the therapeutic anti-fibrotic mechanisms of MSCs. MSCs downregulated the expression of Col-I, FN, and α-SMA by reducing TGF-β and p-Smad2 levels through the secretion of a wide variety of cytokines, chemokines, growth factors, and exosomes or microvesicles
Paper: Ultrasound enhances the therapeutic potential of mesenchymal stem cells wrapped in greater omentum for aristolochic acid nephropathy. Yuanjun Yang, et al. Stem Cell Res Ther. 2021;12:261. PMC8091698, F10
Pathway figure: Ultrasound enhances the therapeutic potential of mesenchymal stem cells wrapped in greater omentum for aristolochic acid nephropathy
